Organism: Homo sapiens

Regulation collected from pathway and interaction resources:
1. TLR2 (Toll-like receptor 2) acts on [this gene product] [Cellinker, DIP, HINT, HPRD, InnateDB, Lit-BM-17, SPIKE; PMID 22329401, 18765807, 10395652, 11986301, 16189514]
2. LBP (Lipopolysaccharide-binding protein) activates [this gene product] [BioGRID, DIP, HPRD, InnateDB, KEGG, Macrophage, SPIKE; PMID 12417309, 7583357, 2402637, 17535871]
3. APOA1 (Apolipoprotein A-I) acts on [this gene product] [Cellinker; PMID 22329401]
4. CEBPA (CCAAT/enhancer-binding protein alpha) activates [this gene product] [SPIKE; PMID 15676205]
5. Signalling regulators without a cited paper, each inhibits [this gene product]: APLP2, CPM [Wang]
6. Signalling regulators without a cited paper, each activates [this gene product]: IL10, IRF6 [Wang]
7. SP1 (Transcription factor Sp1) induces transcription of [this gene product] [ExTRI, RegNetwork, TFactS, TRED, TRRD, TRRUST, DoRothEA confidence A; PMID 11698458, 12213324, 17203216, 7512565]
8. CEBPB (CCAAT/enhancer-binding protein beta) induces transcription of [this gene product] [ExTRI, NTNU.Curated, RegNetwork, TRED, DoRothEA confidence D; PMID 22293124, 9885903]
9. SPI1 (Transcription factor PU.1) induces transcription of [this gene product] [ARACNe-GTEx, ExTRI, KEGG, KEGG-MEDICUS, NTNU.Curated, PAZAR, SIGNOR, TFe, DoRothEA confidence A; PMID 12393465, 18227805]
10. VDR (Vitamin D3 receptor) induces transcription of [this gene product] [GEREDB, TRRUST, DoRothEA confidence D; PMID 16402404, 17290304]
11. CEBPG (CCAAT/enhancer-binding protein gamma) induces transcription of [this gene product] [ExTRI, NTNU.Curated; PMID 10438498]
12. CREB1 (Cyclic AMP-responsive element-binding protein 1) induces transcription of [this gene product] [ExTRI, NTNU.Curated; PMID 17327484]
13. CTNNB1 (Catenin beta-1) induces transcription of [this gene product] [TFactS; PMID 15642117]
14. KLF4 (Krueppel-like factor 4) induces transcription of [this gene product] [TRRUST, DoRothEA confidence D; PMID 17762869]
15. MEF2A (Myocyte-specific enhancer factor 2A) induces transcription of [this gene product] [ExTRI, NTNU.Curated; PMID 12213324]
16. MEF2D (Myocyte-specific enhancer factor 2D) induces transcription of [this gene product] [ExTRI, GEREDB, TRRUST, DoRothEA confidence D; PMID 12213324]
17. SP2 (Transcription factor Sp2) induces transcription of [this gene product] [TRRUST, DoRothEA confidence D; PMID 11698458]
18. SP3 (Transcription factor Sp3) induces transcription of [this gene product] [RegNetwork, TRED, TRRUST, DoRothEA confidence A; PMID 11698458]
19. WT1 (Wilms tumor protein) induces transcription of [this gene product] [TRRUST, DoRothEA confidence D; PMID 9484784]
20. Binding partners, no direction known: CD55 [HPRD, InnateDB, SPIKE; PMID 11745332, 16189514]; FSTL1 [IntAct, Lit-BM-17; PMID 20860622, 22265692]; LGALS3BP [HPRD, SPIKE; PMID 7583357, 16189514]; LTF [HPRD, InnateDB, SPIKE; PMID 11083760, 16189514]

Intercellular roles and location: adhesion, cell adhesion, cell surface, cell surface ligand, extracellular, intracellular, plasma membrane, plasma membrane peripheral, receptor, secreted, transmembrane

Target: CD14
Identifier: P08571
Protein name: Monocyte differentiation antigen CD14